MNXR151950: cyanophycin:L-aspartate ligase (ADP-forming)

Reaction: L-aspartate (MNXM1364497) + ATP (MNXM3) + [L-Asp(4-L-Arg)]n (MNXM739684) = ADP (MNXM40333) + [L-Asp(4-L-Arg)]n-L-Asp (MNXM726764) + phosphate (MNXM9)
Mass and charge balanced.
Compounds:
- L-aspartate (MNXM1364497; chebi:29991), C4H6NO4, charge -1, SMILES [NH3+][C@@H](CC(=O)[O-])C(=O)[O-]
- ATP (MNXM3; chebi:30616), C10H12N5O13P3, charge -4, SMILES NC1=NC=NC2=C1N=CN2[C@@H]1O[C@H](COP(=O)([O-])OP(=O)([O-])OP(=O)([O-])[O-])[C@@H](O)[C@H]1O
- [L-Asp(4-L-Arg)]n (MNXM739684; keggC:C19709), C10H19N5O5, charge 0, SMILES N=C(N)NCCC[C@H](NC(=O)CC(N)C(=O)O)C(=O)O
- ADP (MNXM40333; chebi:456216), C10H12N5O10P2, charge -3, SMILES NC1=NC=NC2=C1N=CN2[C@@H]1O[C@H](COP(=O)([O-])OP(=O)([O-])[O-])[C@@H](O)[C@H]1O
- [L-Asp(4-L-Arg)]n-L-Asp (MNXM726764; keggC:C19710), C14H24N6O8, charge 0, SMILES N=C(N)NCCC[C@H](NC(=O)CC(N)C(=O)NC(CC(=O)O)C(=O)O)C(=O)O
- phosphate (MNXM9; chebi:43474), HO4P, charge -2, SMILES [H]OP(=O)([O-])[O-]
EC numbers: 6.3.2.29 (cyanophycin synthase (L-aspartate-adding))

The same reaction in each source database:
- KEGG R09592 (cyanophycin:L-aspartate ligase (ADP-forming)): ATP + [L-Asp(4-L-Arg)]n + L-Aspartate <=> ADP + Orthophosphate + [L-Asp(4-L-Arg)]n-L-Asp
